Pathway figure: Interactions Between Intestinal Microbiota and Neural Mitochondria: A New Perspective on Communicating Pathway From Gut to Brain
Paper: Interactions Between Intestinal Microbiota and Neural Mitochondria: A New Perspective on Communicating Pathway From Gut to Brain. Yao Zhu, et al. Front Microbiol. 2022;13:798917. PMC8908256, F3

Caption: Schematic illustration of the dialog between intestinal microbiota and neural mitochondria across the blood-brain barrier. Metabolites or active small molecules secreted by intestinal microbiota cross the blood-brain barrier and modulate mitochondrial functions through mTOR signaling pathway, ROS signaling pathway, immune pathway, or directly acting on neural mitochondria to influence brain functions. Red arrows indicate enhancement while the green T arrows indicate inhibition.
